Pathway figure: STRING output and targeted pathway analyses
Paper: A High-Throughput Method for Identifying Novel Genes That Influence Metabolic Pathways Reveals New Iron and Heme Regulation in Pseudomonas aeruginosa. David G. Glanville, et al. mSystems. 2021 Jan-Feb;6(1):e00933-20. PMC7857532, F4

Caption: Schematic representation of STRING output and targeted pathway analyses. Lines between genes represent a putative metabolic association. Three pathways involved in arginine/proline, chorismate/tryptophan, and propanoate synthesis are color coordinated purple, cyan, and orange, respectively. Candidates chosen to further validate Met-Seq results (see ) are circled in red.
